COPS4 (COP9 constitutive photomorphogenic homolog subunit 4 (Arabidopsis))
Signalling relations curated in SPIKE. Organism: Homo sapiens.

Member of: COP9 (complex)
Interacts with: USHBP1 (IP) [PMID 16189514, 16713569]; CCDC85B (Y2H) [PMID 16189514]; RCBTB2 (IP) [PMID 16189514]; ARF6 (Y2H) [PMID 17145710]; MBIP (IP) [PMID 16189514]; WRAP73 (Y2H) [PMID 17145710, 17353931]; YWHAZ [PMID 15161933]